NFKB—An Important Player in Xenoestrogen Signaling in Immune Cells
NF-κB—An Important Player in Xenoestrogen Signaling in Immune Cells. Karolina Nowak, et al. Cells. 2021 Jul;10(7):1799. PMC8304139, F3

Schematic overview of the canonical (classical) and non-canonical (alternative) NF-κB signaling pathways. Activation of the canonical cascade of NF-κB requires signal transmission via membrane receptors and activation of IKK complex containing NEMO. IKK phosphorylates IκB inhibitor, which is binding NF-κB dimers: p65 and p50. K48-linked polyubiquitination leads to proteasomal degradation of the phosho-IκB, whereas K63-linked polyubiquitin is responsible for stabilizing the membrane receptor signalosome, enable recruitment of downstream adaptors or complexes, and activating kinases. Released NF-κB dimers are translocated into the cell nucleus and regulate transcription of genes. Non-canonical NF-κB pathway is dependent on activation NIK and IKKα complex. The NF-κB dimers remain inactive until IKKα complex phosphorylates p100. Phosphorylation and K48-linked polyubiquitination of p100 cause its proteasome processing which leads to forming p52 subunit. RelB and p52 NF-κB dimers are translocated into the cell nucleus and act as a transcription factor. Abbreviations: BAFF—B-cell activating factor; CD40L—cluster of differentiation 40 ligand; IKK—IκB kinase; IL—interleukin; K48/K63—lysine 48/63; LPS—lipopolysaccharide; LTβ receptor—lymphotoxin β-receptor; NF-κB—nuclear factor κB; NIK—NF-κB-inducing kinase; P—phosphorylation; RANK—receptor activator of nuclear factor kappa-Β; RANKL—receptor activator of nuclear factor kappa-Β ligand; TAKTGF-β-activating kinase; TLR receptor—Toll-like receptor; TNFα/β—tumor necrosis factor α/β; Ub—ubiquitination [,,,,,,].

Possible Homo sapiens genes, matched automatically to the figure's text: BCR, SYK, BCL10, MALT1, RELB, LTB
Possible Mus musculus genes, matched automatically to the figure's text: Bcr, Syk, Scr, Bcl10, Malt1, Relb, lt, Ltb
